MNXR132204: reaction in the MetaNetX namespace

Reaction: Reduced iodonitrotetrazolium + NADP(+) = Iodonitrotetrazolium + NADPH
Not balanced or not checked.
Compounds:
- Reduced iodonitrotetrazolium (MNXM165110; sabiorkM:29104), C19H14IN5O2, charge 0, SMILES O=[N+]([O-])C1=CC=C(/N=N/C(=N\NC2=CC=C(I)C=C2)C2=CC=CC=C2)C=C1
- NADP(+) (MNXM5; chebi:58349), C21H25N7O17P3, charge -3, SMILES NC(=O)C1=CC=C[N+]([C@@H]2O[C@H](COP(=O)([O-])OP(=O)([O-])OC[C@H]3O[C@@H](N4C=NC5=C4N=CN=C5N)[C@H](OP(=O)([O-])[O-])[C@@H]3O)[C@@H](O)[C@H]2O)=C1
- Iodonitrotetrazolium (MNXM738398; sabiorkM:29105), CHIN5O2, charge 1, SMILES [H]C1=NN=N[N+]1(I)[N+](=O)[O-]
- NADPH (MNXM738702; chebi:57783), C21H26N7O17P3, charge -4, SMILES NC(=O)C1=CN([C@@H]2O[C@H](COP(=O)([O-])OP(=O)([O-])OC[C@H]3O[C@@H](N4C=NC5=C4N=CN=C5N)[C@H](OP(=O)([O-])[O-])[C@@H]3O)[C@@H](O)[C@H]2O)C=CC1
EC numbers: 1.18.1.2 (ferredoxin--NADP(+) reductase); 1.4.1.13 (glutamate synthase (NADPH))

The same reaction in each source database:
- SABIO-RK 13648: H+ + NADPH + Iodonitrotetrazolium = NADP+ + Reduced iodonitrotetrazolium
